# References for The Size-tunable Transmembrane Nanopore (ST-NP) Family (TC 1.D.290)

Su, Z., T. Chen, X. Liu, and X. Kang. (2025). Size-tunable transmembrane nanopores assembled from decomposable molecular templates. Biosens Bioelectron 267: 116780.